Organism: Homo sapiens
Category: Metabolite Pathway / Signaling

Summary:
p38 kinases have been implicated to be involved in the cellular response to stress. They are proline-directed serine/threonine kinases of the mitogen-activated protein kinase (MAPK) family. This family is found in all eukaryotes for their roles in structure and regulation. The activation of p38 occurs through the dual phosphorylation of a region on the activation loop. This opening of the conformation allows for substrate recognition that makes the kinase highly active. They are activated by the MAPKK’s MKK3/MKK6 and MKK4, which are activated by MAPKKK’s.

Proteins:
Mitogen-activated protein kinase 12 (MAPK12, P53778); Mitogen-activated protein kinase 13 (MAPK13, O15264); Mitogen-activated protein kinase 11 (MAPK11, Q15759); Heat shock protein beta-1 (HSPB1, P04792); Heat shock protein beta-2 (HSPB2, Q16082); Phospholipase A2 (PLA2G1B, P04054); TGF-beta receptor type-1 (TGFBR1, P36897); ETS domain-containing protein Elk-1 (ELK1, P19419)

Genes in the diagram:
MAP3K1, MAP2K4, MAP3K10, MAP3K11, MAP3K5, MAP3K7, MAP2K3, MAP2K6, STAT1, MYC, TGFB1, TGFB2, TGFB3, PLA2R1

References:
PMID 21129722, PMID 15372022, PMID 9808624, PMID 7839144, PMID 7716521, PMID 9622070, PMID 8536694, PMID 7731697, PMID 8477742, PMID 8195146, PMID 8183572, PMID 14702039

Pathway: MAPK/p38 (SMP0649855)